yczL to zagA operon
Bacillus subtilis 168, SubtiWiki

Genes in order:
1. yczL (BSU_03359): unknown
2. zagA (BSU_03360): ZTP activated GTPase A

Sigma factor: sigA
Repressed by: zur
